Reaction: H2O + Ribulose 5-phosphate <-> Phosphate + Ribulose (SABIO-RK)

Homo sapiens: N-acylneuraminate-9-phosphatase (EC 3.1.3.29), NANP (Q8TBE9). Source: Identification of the sequence encoding N-acetylneuraminate-9-phosphate phosphatase (PMID 16237198).
  Ribulose 5-phosphate + H2O => Phosphate + Ribulose
  values for wildtype polyHis tagged, pH 7.4, 37.0 °C: kcat/Km(Ribulose 5-phosphate) 45 M^-1 s^-1